# penicillin-binding protein A
KEGG ortholog K05364
Symbol: pbpA

## Reactions catalysed
Undecaprenyl-diphospho-N-acetylmuramoyl-(N-acetylglucosamine)-L-alanyl-D-glutamyl-meso-2,6-diaminopimeloyl-D-alanyl-D-alanine + [GlcNAc-(1->4)-Mur2Ac(oyl-L-Ala-g-D-Glu-A2pm-D-Ala-D-Ala)]n-diphosphoundecaprenol <=> di-trans,poly-cis-Undecaprenyl diphosphate + [GlcNAc-(1->4)-Mur2Ac(oyl-L-Ala-g-D-Glu-A2pm-D-Ala-D-Ala)]n-diphosphoundecaprenol (R04519)
G10555 + G10557(n) <=> di-trans,poly-cis-Undecaprenyl diphosphate + G10557(n+1) (R06177)

## Pathways
Peptidoglycan biosynthesis (map00550)
Metabolic pathways (map01100)

## Functional classification
KEGG Orthology (KO) > Brite Hierarchies > Protein families: metabolism > Peptidoglycan biosynthesis and degradation proteins
Peptidoglycan biosynthesis and degradation proteins > Peptidoglycan biosynthesis and degradation > DD-Transpeptidase (Class B PBP)
Glycosyltransferase reactions [br08203.html] > Other reactions

## Genes in model organisms
Mycobacterium tuberculosis H37Rv: pbpA

## Cross-references
COG: COG0768
GO: 0008658

## References
Chambers HF et al. Can penicillins and other beta-lactam antibiotics be used to treat tuberculosis? Antimicrob Agents Chemother 39:2620-4 (1995) PMID:8592990
Fedarovich A et al. Unusual conformation of the SxN motif in the crystal structure of penicillin-binding protein A from Mycobacterium tuberculosis. J Mol Biol 398:54-65 (2010) doi:10.1016/j.jmb.2010.02.046
